Compound: 1D-myo-Inositol 1,5-bis(diphosphate) 2,3,4,6-tetrakisphosphate
KEGG compound C20690

Properties:
Formula: C6H20O30P8
Exact mass: 819.7940
Mol weight: 820.00

Reactions:
ATP + 5-PP-InsP5 <=> ADP + 1D-myo-Inositol 1,5-bis(diphosphate) 2,3,4,6-tetrakisphosphate (R08964, EC 2.7.4.24)
ATP + 1-Diphosinositol pentakisphosphate <=> ADP + 1D-myo-Inositol 1,5-bis(diphosphate) 2,3,4,6-tetrakisphosphate (R10548, EC 2.7.4.21)

Pathways:
Inositol phosphate metabolism (map00562)
Metabolic pathways (map01100)
Phosphatidylinositol signaling system (map04070)

Cross-references:
PubChem: 172232410
PDB-CCD: I8P[PDBj]
